vitamin K-epoxide cycle (BRENDA pathway; reactions matched in BKMS-react)

1. phylloquinone + a protein with a disulfide bond + H2O = 2,3-epoxyphylloquinone + a protein with reduced L-cysteine residues
   enzyme: vitamin-K-epoxide reductase (warfarin-sensitive) (EC 1.17.4.4) [Homo sapiens VKORC1, VKORC1L1; Mus musculus Vkorc1, Vkorc1l1]
   note: natural substrates, generic, protein
   ids: MetaCyc 1.1.4.1-RXN; BRENDA BR29366
2. phylloquinol + a protein with a disulfide bond = phylloquinone + a protein with reduced L-cysteine residues
   enzyme: vitamin-K-epoxide reductase (warfarin-sensitive) (EC 1.17.4.4) [Homo sapiens VKORC1, VKORC1L1; Mus musculus Vkorc1, Vkorc1l1]
   note: natural substrates, generic, protein
   ids: MetaCyc RXN-19672; BRENDA BR52530
3. peptidyl-4-carboxyglutamate + 2,3-epoxyphylloquinone + H2O = peptidyl-glutamate + CO2 + O2 + phylloquinol
   enzyme: peptidyl-glutamate 4-carboxylase (EC 4.1.1.90) [Homo sapiens GGCX; Mus musculus Ggcx]
   note: natural substrates, protein
   ids: KEGG R05144; MetaCyc RXN-10683; BRENDA BR49124,BS427500
4. vitamin K + NADPH + H+ = reduced vitamin K + NADP+
   enzyme: NAD(P)H dehydrogenase (quinone) (EC 1.6.5.2) [Homo sapiens NQO1; Mus musculus Nqo1; Escherichia coli K-12 chrR, kefF, kefG, nfsB, wrbA, qorB; Arabidopsis thaliana FQR1, At4g27270, At4g36750, At5g58800, NQR]
   note: natural substrates
   ids: MetaCyc RXN-19671; BRENDA BS370204
Gene names in square brackets are Swiss-Prot proteins with that EC number.